Target: IFNA6
Organism: Homo sapiens
Identifier: P05013
Protein name: Interferon alpha-6

Regulation collected from pathway and interaction resources:
- Signalling regulators without a cited paper, each activates IFNA6: IRF7 [Wang]
- IRF1 (Interferon regulatory factor 1) induces transcription of IFNA6 [CytReg; PMID 9786932]

Intercellular roles and location: extracellular, ligand, secreted